Pathway: L-valine biosynthesis
Organism: Halorhodospira halophila (strain DSM 244 / SL1) (Ectothiorhodospira halophila (strain DSM 244 / SL1))

Class: Amino-acid biosynthesis

Sub-pathway: L-valine from pyruvate
Step 2 of 4: Ketol-acid reductoisomerase (NADP(+)), gene ilvC (Hhal_0693), UniProt A1WUW3, EC 1.1.1.86
  (2R)-2,3-dihydroxy-3-methylbutanoate + NADP(+) = (2S)-2-acetolactate + NADPH + H(+) [RHEA:22068]
  (2R,3R)-2,3-dihydroxy-3-methylpentanoate + NADP(+) = (S)-2-ethyl-2-hydroxy-3-oxobutanoate + NADPH + H(+) [RHEA:13493]
  Cofactors: Mg(2+)
  Function: Involved in the biosynthesis of branched-chain amino acids (BCAA). Catalyzes an alkyl-migration followed by a ketol-acid reduction of (S)-2-acetolactate (S2AL) to yield (R)-2,3-dihydroxy-isovalerate. In the isomerase reaction, S2AL is rearranged via a Mg-dependent methyl migration to produce 3-hydroxy-3-methyl-2-ketobutyrate (HMKB). In the reductase reaction, this 2-ketoacid undergoes a metal-dependent reduction by NADPH to yield (R)-2,3-dihydroxy-isovalerate.
  Evidence for the pathway: by sequence model
Step 3 of 4: Dihydroxy-acid dehydratase, gene ilvD (Hhal_0179), UniProt A1WTG1, EC 4.2.1.9
  (2R)-2,3-dihydroxy-3-methylbutanoate => 3-methyl-2-oxobutanoate + H2O [RHEA:24809]
  (2R,3R)-2,3-dihydroxy-3-methylpentanoate => (S)-3-methyl-2-oxopentanoate + H2O [RHEA:27694]
  Cofactors: [2Fe-2S] cluster, Mg(2+)
  Evidence for the pathway: by sequence model
